L-isoleucine biosynthesis in Bacillus cereus (strain ZK / E33L)

Class: Amino-acid biosynthesis

Sub-pathway: L-isoleucine from 2-oxobutanoate
Step 2 of 4: Ketol-acid reductoisomerase (NADP(+)) 1, gene ilvC1 (BCE33L1284), UniProt Q63DX9, EC 1.1.1.86
  (2R)-2,3-dihydroxy-3-methylbutanoate + NADP(+) = (2S)-2-acetolactate + NADPH + H(+) [RHEA:22068]
  (2R,3R)-2,3-dihydroxy-3-methylpentanoate + NADP(+) = (S)-2-ethyl-2-hydroxy-3-oxobutanoate + NADPH + H(+) [RHEA:13493]
  Cofactors: Mg(2+)
  Evidence for the pathway: by sequence model
Step 2 of 4: Ketol-acid reductoisomerase (NADP(+)) 2, gene ilvC2 (BCE33L1668), UniProt Q63CV4, EC 1.1.1.86
  (2R)-2,3-dihydroxy-3-methylbutanoate + NADP(+) = (2S)-2-acetolactate + NADPH + H(+) [RHEA:22068]
  (2R,3R)-2,3-dihydroxy-3-methylpentanoate + NADP(+) = (S)-2-ethyl-2-hydroxy-3-oxobutanoate + NADPH + H(+) [RHEA:13493]
  Cofactors: Mg(2+)
  Evidence for the pathway: by sequence model
Step 3 of 4: Dihydroxy-acid dehydratase, gene ilvD (BCE33L1669), UniProt Q63CV3, EC 4.2.1.9
  (2R)-2,3-dihydroxy-3-methylbutanoate => 3-methyl-2-oxobutanoate + H2O [RHEA:24809]
  (2R,3R)-2,3-dihydroxy-3-methylpentanoate => (S)-3-methyl-2-oxopentanoate + H2O [RHEA:27694]
  Cofactors: [2Fe-2S] cluster, Mg(2+)
  Function: Functions in the biosynthesis of branched-chain amino acids. Catalyzes the dehydration of (2R,3R)-2,3-dihydroxy-3-methylpentanoate (2,3-dihydroxy-3-methylvalerate) into 2-oxo-3-methylpentanoate (2-oxo-3-methylvalerate) and of (2R)-2,3-dihydroxy-3-methylbutanoate (2,3-dihydroxyisovalerate) into 2-oxo-3-methylbutanoate (2-oxoisovalerate), the penultimate precursor to L-isoleucine and L-valine, respectively.
  Evidence for the pathway: by sequence model
